Pentose phosphate pathway in Cryptococcus deneoformans (strain B-3501A) (Cryptococcus neoformans var. neoformans serotype D)

Class: Carbohydrate degradation

Sub-pathway: D-ribose 5-phosphate from D-ribulose 5-phosphate (non-oxidative stage)
Step 1 of 1: Ribose-5-phosphate isomerase, gene RKI1 (CNBD1280), UniProt P0CR19, EC 5.3.1.6
  aldehydo-D-ribose 5-phosphate = D-ribulose 5-phosphate [RHEA:14657]
  Location: Cytoplasm
